Organism: Rickettsia akari (strain Hartford)

Member: Lipid-A-disaccharide synthase, gene lpxB (A1C_02380), UniProt A8GN02, EC 2.4.1.182
  a lipid X + a UDP-2-N,3-O-bis[(3R)-3-hydroxyacyl]-alpha-D-glucosamine = a lipid A disaccharide + UDP + H(+) [RHEA:67828]
  Function: Condensation of UDP-2,3-diacylglucosamine and 2,3-diacylglucosamine-1-phosphate to form lipid A disaccharide, a precursor of lipid A, a phosphorylated glycolipid that anchors the lipopolysaccharide to the outer membrane of the cell.
  Evidence for the pathway: by sequence model
Member: UDP-3-O-acylglucosamine N-acyltransferase, gene lpxD (A1C_00050), UniProt A8GLS2, EC 2.3.1.191
  a UDP-3-O-[(3R)-3-hydroxyacyl]-alpha-D-glucosamine + a (3R)-hydroxyacyl-[ACP] = a UDP-2-N,3-O-bis[(3R)-3-hydroxyacyl]-alpha-D-glucosamine + holo-[ACP] + H(+) [RHEA:53836]
  Function: Catalyzes the N-acylation of UDP-3-O-acylglucosamine using 3-hydroxyacyl-ACP as the acyl donor. Is involved in the biosynthesis of lipid A, a phosphorylated glycolipid that anchors the lipopolysaccharide to the outer membrane of the cell.
  Evidence for the pathway: by sequence model

Pathway: LPS lipid A biosynthesis (bacterial outer membrane biogenesis) in Rickettsia akari (strain Hartford).
